MNXR184577: reaction in the MetaNetX namespace

Reaction: (22S)-22-hydroxycampesterol + Flavin + H2O = Reduced flavin + campesterol + O2
Not balanced or not checked.

The same reaction in each source database:
- ModelSEED rxn42382: O2 + Campesterol + Reduced flavin = H2O + H+ + Flavin + 22alpha-Hydroxy-campesterol
